Stellate Cell
Rostock disease maps (immune cells, liver, lysosome). Organism: Homo sapiens.

Interactions:
1. vitamin a [Hepatocyte] => retinol [Hepatocyte]
2. retinol [Hepatocyte] => retinaldehyde [Hepatocyte] (catalysed by HSD17B13 [Hepatocyte]; PMID 36349732)
3. retinol [Hepatocyte] + RBP4 [Hepatocyte] + TTR [Hepatocyte] => RBP4:TTR:retinol [Hepatocyte] (association; PMID 36349732)
4. RBP4:TTR:retinol [Hepatocyte] => RBP4:TTR:retinol (transport)
5. RBP4:TTR:retinol => retinol [hepatic stellate cell] + RBP4:TTR (transport; PMID 36349732)
6. retinol [hepatic stellate cell] activates RXR (RXRA:RXRB:RXRG) {family} [hepatic stellate cell] (PMID 36349732)
7. RXR (RXRA:RXRB:RXRG) {family} [hepatic stellate cell] inhibits stellate cell activation [hepatic stellate cell] (PMID 36349732)
8. LEPR [hepatic stellate cell] => LEPR {active} [hepatic stellate cell] (transport; catalysed by stellate cell activation [hepatic stellate cell]; PMID 25456097)
9. ACTA2 gene [stellate cell nucleus] => ACTA2 mRNA [stellate cell nucleus] (transcription; catalysed by stellate cell activation [hepatic stellate cell], MYOCD [hepatic stellate cell], CXCR6 [hepatic stellate cell], KDR [hepatic stellate cell]; inhibited by PPARG [hepatic stellate cell]; PMID 33807461, 14960159)
10. COL1A1 gene [stellate cell nucleus] => COL1A1 mRNA [stellate cell nucleus] (transcription; catalysed by stellate cell activation [hepatic stellate cell], LEPR {active} [hepatic stellate cell], SMAD:CCN2 (CCN2:SMAD3) [hepatic stellate cell], tlr (TLR4:TLR9:TLR2) {family} [hepatic stellate cell], PDGFRB [hepatic stellate cell], interleukins (IL1B:IL6:IL13:IL17) {family}, MMP8, MYOCD [hepatic stellate cell], CXCR6 [hepatic stellate cell], CXCR4 [hepatic stellate cell], KDR [hepatic stellate cell]; inhibited by CAMKK-AMPK signaling cascade [hepatic stellate cell], PPARG [hepatic stellate cell]; PMID 33807461, 28506744, 23456538, 27140333, 29237572)
11. COL1A2 gene [stellate cell nucleus] => COL1A2 mRNA [stellate cell nucleus] (transcription; catalysed by stellate cell activation [hepatic stellate cell], SMAD3 [hepatic stellate cell], tlr (TLR4:TLR9:TLR2) {family} [hepatic stellate cell], PDGFRB [hepatic stellate cell], interleukins (IL1B:IL6:IL13:IL17) {family}, MYOCD [hepatic stellate cell], CXCR4 [hepatic stellate cell], KDR [hepatic stellate cell]; inhibited by PPARG [hepatic stellate cell]; PMID 33807461, 28506744)
12. TIMP1 gene [stellate cell nucleus] => TIMP1 mRNA [stellate cell nucleus] (transcription; catalysed by stellate cell activation [hepatic stellate cell], ADIPOQ; inhibited by CAMKK-AMPK signaling cascade [hepatic stellate cell])
13. stellate cell activation [hepatic stellate cell] activates proliferation and migration [hepatic stellate cell]
14. EDN1 gene [stellate cell nucleus] => EDN1 mRNA [stellate cell nucleus] (transcription; catalysed by stellate cell activation [hepatic stellate cell])
15. stellate cell activation [hepatic stellate cell] inhibits inactivated hsc [hepatic stellate cell]
16. PDGFRB gene [stellate cell nucleus] => PDGFRB mRNA [stellate cell nucleus] (transcription; catalysed by stellate cell activation [hepatic stellate cell], CXCR6 [hepatic stellate cell]; PMID 28506744)
17. EGFR gene [stellate cell nucleus] => EGFR mRNA [stellate cell nucleus] (transcription; catalysed by stellate cell activation [hepatic stellate cell]; PMID 28506744)
18. TIMP2 gene [stellate cell nucleus] => TIMP2 mRNA [stellate cell nucleus] (transcription; catalysed by stellate cell activation [hepatic stellate cell])
19. LEPR {active} [hepatic stellate cell] activates leptin resistance [hepatic stellate cell]
20. LEPR {active} [hepatic stellate cell] inhibits apoptosis [hepatic stellate cell] (PMID 25456097)
21. MMP1 gene [stellate cell nucleus] => MMP1 mRNA [stellate cell nucleus] (transcription; inhibited by LEPR {active} [hepatic stellate cell], TIMP1 [hepatic stellate cell], TIMP2 [hepatic stellate cell]; catalysed by DDR2 [hepatic stellate cell])
22. LEPR {active} [hepatic stellate cell] activates stellate cell activation [hepatic stellate cell] (PMID 25456097)
23. leptin resistance [hepatic stellate cell] inhibits LEPR {active} [hepatic stellate cell] (tags:probabilistic)
24. apoptosis [hepatic stellate cell] inhibits stellate cell activation [hepatic stellate cell]
25. MMP1 mRNA [stellate cell nucleus] => MMP1 [hepatic stellate cell] (translation; possibly catalysed by ROS [hepatic stellate cell])
26. MMP1 [hepatic stellate cell] => MMP1 (transport)
27. MMP1 activates regulation of extracellular matrix disassembly
28. regulation of extracellular matrix disassembly inhibits liver fibrosis
29. ACTA2 mRNA [stellate cell nucleus] => ACTA2 [hepatic stellate cell] (translation)
30. ACTA2 [hepatic stellate cell] activates regulation of hepatic stellate cell contraction
31. ACTA2 [hepatic stellate cell] activates stellate cell activation [hepatic stellate cell]
32. COL1A1 mRNA [stellate cell nucleus] => COL1A1 [hepatic stellate cell] (translation)
33. COL1A1 [hepatic stellate cell] activates collagen sythesis [hepatic stellate cell] (PMID 25456097)
34. COL1A1 [hepatic stellate cell] => COL1A1 (transport)
35. collagen sythesis [hepatic stellate cell] activates liver fibrosis
36. collagen sythesis [hepatic stellate cell] activates stellate cell activation [hepatic stellate cell]
37. COL1A1 activates DDR2 [hepatic stellate cell] (PMID 11696582)
38. MMP2 gene [stellate cell nucleus] => MMP2 mRNA [stellate cell nucleus] (transcription; catalysed by DDR2 [hepatic stellate cell]; inhibited by CAMKK-AMPK signaling cascade [hepatic stellate cell])
39. MMP13 gene [stellate cell nucleus] => MMP13 mRNA [stellate cell nucleus] (transcription; catalysed by DDR2 [hepatic stellate cell])
40. DDR2 [hepatic stellate cell] activates akt pathway [hepatic stellate cell]
41. MMP2 mRNA [stellate cell nucleus] => MMP2 [hepatic stellate cell] (translation; possibly catalysed by ROS [hepatic stellate cell])
42. MMP2 [hepatic stellate cell] => MMP2 (transport)
43. MMP2 activates regulation of extracellular matrix disassembly
44. MMP13 mRNA [stellate cell nucleus] => MMP13 [hepatic stellate cell] (translation)
45. MMP13 [hepatic stellate cell] => MMP13 (transport)
46. MMP13 activates regulation of extracellular matrix disassembly
47. akt pathway [hepatic stellate cell] activates MYOCD [hepatic stellate cell] (PMID 16778073)
48. akt pathway [hepatic stellate cell] activates proliferation and migration [hepatic stellate cell]
49. COL1A2 mRNA [stellate cell nucleus] => COL1A2 [hepatic stellate cell] (translation)
50. COL1A2 [hepatic stellate cell] activates collagen sythesis [hepatic stellate cell]
51. TIMP1 mRNA [stellate cell nucleus] => TIMP1 [hepatic stellate cell] (translation)
52. TIMP1 [hepatic stellate cell] activates stellate cell activation [hepatic stellate cell]
53. TIMP1 [hepatic stellate cell] => TIMP1 (transport)
54. TIMP1 inhibits regulation of extracellular matrix disassembly
55. EDN1 mRNA [stellate cell nucleus] => EDN1 [hepatic stellate cell] (translation)
56. EDN1 [hepatic stellate cell] activates regulation of hepatic stellate cell contraction
57. EDN1 [hepatic stellate cell] activates stellate cell activation [hepatic stellate cell]
58. inactivated hsc [hepatic stellate cell] activates SMAD7 [hepatic stellate cell] (PMID 28506744)
59. inactivated hsc [hepatic stellate cell] activates PPARG [hepatic stellate cell] (PMID 14960159)
60. SMAD7 [hepatic stellate cell] inhibits SMAD3 [hepatic stellate cell]
61. SMAD3 [hepatic stellate cell] activates TGFB (PMID 28506744)
62. TIMP4 gene [stellate cell nucleus] => TIMP4 mRNA [stellate cell nucleus] (transcription; catalysed by SMAD3 [hepatic stellate cell]; PMID 25086727)
63. SMAD3 [hepatic stellate cell] activates SMAD:CCN2 (CCN2:SMAD3) [hepatic stellate cell]
64. TGFB => TGFBR [hepatic stellate cell] (catalysed by FABP4; PMID 34105268)
65. TGFB may activate EDN1
66. TGFBR [hepatic stellate cell] activates SMAD3 [hepatic stellate cell]
67. TGFBR [hepatic stellate cell] activates akt pathway [hepatic stellate cell]
68. EDN1 activates endothelin rezeptor (EDNRA:EDNRB) {family} [hepatic stellate cell] (PMID 31928221)
69. endothelin rezeptor (EDNRA:EDNRB) {family} [hepatic stellate cell] activates MYOCD [hepatic stellate cell] (PMID 31928221)
70. TIMP4 mRNA [stellate cell nucleus] => TIMP4 [hepatic stellate cell] (translation)
71. TIMP4 [hepatic stellate cell] => TIMP4 (transport)
72. TIMP4 inhibits regulation of extracellular matrix disassembly
73. PPARG [hepatic stellate cell] inhibits stellate cell activation [hepatic stellate cell] (PMID 14960159)
74. PPARG [hepatic stellate cell] inhibits proliferation and migration [hepatic stellate cell] (PMID 36161051)
75. PDGFRB mRNA [stellate cell nucleus] => PDGFRB [hepatic stellate cell] (translation)
76. EGFR mRNA [stellate cell nucleus] => EGFR [hepatic stellate cell] (translation)
77. TIMP2 mRNA [stellate cell nucleus] => TIMP2 [hepatic stellate cell] (translation)
78. TIMP2 [hepatic stellate cell] => TIMP2 (transport)
79. TIMP2 inhibits regulation of extracellular matrix disassembly
80. NR1H3 [Hepytocyte Nucleus] activates SREBF1 [Hepytocyte Nucleus] (PMID 36349732)
81. HSD17B13 gene [Hepytocyte Nucleus] => HSD17B13 mRNA [Hepytocyte Nucleus] (transcription; catalysed by SREBF1 [Hepytocyte Nucleus]; inhibited by PPARA [Hepytocyte Nucleus]; PMID 36349732)
82. HSD17B13 mRNA [Hepytocyte Nucleus] => HSD17B13 [Hepatocyte] (translation)
83. curcumin inhibits LEPR {active} [hepatic stellate cell] (PMID 25456097)
84. LTA activates TNFRSF1A [hepatic stellate cell]
85. TNFRSF1A [hepatic stellate cell] activates akt pathway [hepatic stellate cell]
86. vitamin d inhibits SMAD3 [hepatic stellate cell] (PMID 28506744)
87. IFNG activates IFNGR (IFNGR2:IFNGR1) [hepatic stellate cell] (PMID 10067896)
88. IFNGR (IFNGR2:IFNGR1) [hepatic stellate cell] activates SMAD7 [hepatic stellate cell] (PMID 10067896)
89. PDGF => PDGFRB [hepatic stellate cell] (catalysed by NRP1 [hepatic stellate cell]; PMID 28506744)
90. PDGFRB [hepatic stellate cell] inhibits MYOCD [hepatic stellate cell] (PMID 16778073)
91. PDGFRB [hepatic stellate cell] activates akt pathway [hepatic stellate cell]
92. EGF activates EGFR [hepatic stellate cell]
93. EGFR [hepatic stellate cell] activates akt pathway [hepatic stellate cell]
94. VEGF (VEGFA:VEGFB) {family} activates KDR [hepatic stellate cell] (PMID 27808086)
95. ADIPOQ activates ADIPOR2 [hepatic stellate cell]
96. ADIPOQ may inhibit TNF (PMID 22450341)
97. ADIPOQ may inhibit TGFB (PMID 22450341)
98. ADIPOR2 [hepatic stellate cell] activates CAMKK-AMPK signaling cascade [hepatic stellate cell]
99. MMP9 gene [stellate cell nucleus] => MMP9 mRNA [stellate cell nucleus] (transcription; inhibited by CAMKK-AMPK signaling cascade [hepatic stellate cell])
100. CAMKK-AMPK signaling cascade [hepatic stellate cell] inhibits akt pathway [hepatic stellate cell] (PMID 18220291)
101. CAMKK-AMPK signaling cascade [hepatic stellate cell] inhibits ROS [hepatic stellate cell] (PMID 18220291)
102. MMP9 mRNA [stellate cell nucleus] => MMP9 [hepatic stellate cell] (translation; possibly catalysed by ROS [hepatic stellate cell])
103. MMP9 [hepatic stellate cell] => MMP9 (transport)
104. MMP9 activates regulation of extracellular matrix disassembly
105. MMP7 mRNA [stellate cell nucleus] => MMP7 [hepatic stellate cell] (translation; possibly catalysed by ROS [hepatic stellate cell])
106. MMP7 [hepatic stellate cell] => MMP7 (transport)
107. MMP7 activates regulation of extracellular matrix disassembly
108. TNF activates TNFRSF1A [hepatic stellate cell]
109. MMP7 gene [stellate cell nucleus] => MMP7 mRNA [stellate cell nucleus] (transcription)
110. tlr activators (DAMPs:PAMPs:TGFB:IL6:IL8:CCL2:ICAM1:VCAM1) {family} activates tlr (TLR4:TLR9:TLR2) {family} [hepatic stellate cell]
111. LEP activates LEPR {active} [hepatic stellate cell]
112. CXCL16 activates CXCR6 [hepatic stellate cell] (PMID 30053055)
113. TNFSF10 [NK cell] activates TNFRSF10 [hepatic stellate cell]
114. TNFRSF10 [hepatic stellate cell] activates apoptosis [hepatic stellate cell]
115. CXCL12 activates CXCR4 [hepatic stellate cell] (PMID 19434726)
116. FASLG [NK cell] activates FAS [hepatic stellate cell]
117. FAS [hepatic stellate cell] activates apoptosis [hepatic stellate cell]

Genes: CCN2, IL1B, IL6, IL13, TLR4, TLR9, TLR2, TGFB1, CXCL8, CCL2, ICAM1, VCAM1, IL17A, EDNRA, EDNRB, IFNGR2, IFNGR1, RBP4, TTR, RXRA, RXRB, RXRG, VEGFA, VEGFB, SMAD3, LEPR, FAS, FASLG, TNFSF10, TNF, TNFRSF1A, ACTA2, COL1A1, COL1A2, MMP1, TIMP1, EDN1, SMAD7, PDGFRB, EGFR, EGF, IFNG, MMP8, TIMP2, MMP2, DDR2, MMP13, ADIPOR2, ADIPOQ, MMP9, MMP7, MYOCD, HSD17B13, SREBF1, NR1H3, PPARA, LEP, TIMP4, LTA, PPARG, CXCL16, CXCR6, NRP1, CXCR4, CXCL12, KDR, FABP4

Small molecules and drugs: DAMPs, PAMPs, retinol, curcumin, vitamin d, ROS, retinaldehyde, vitamin a

Outcomes and processes: collagen sythesis, inactivated hsc, apoptosis, regulation of extracellular matrix disassembly, regulation of hepatic stellate cell contraction, proliferation and migration, CAMKK-AMPK signaling cascade, akt pathway, leptin resistance, liver fibrosis, stellate cell activation